D-dopachrome decarboxylase (gene DDT, UniProt A5PK65, BMDBP00124)

Organism: Bos taurus
Type: enzyme
EC: 4.1.1.84
General function: Involved in D-dopachrome decarboxylase activity
Specific function: Tautomerization of D-dopachrome with decarboxylation to give 5,6-dihydroxyindole (DHI).

Associated metabolites
5,6-Dihydroxyindole; D-Dopachrome